MNXR105765: Y+LAT2 Utilized transport

Reaction: L-asparagine [side 1] + L-proline [side 2] + Na(+) [side 1] = L-asparagine [side 2] + L-proline [side 1] + Na(+) [side 2]
Mass and charge balanced. Transport between compartments.
Compounds:
- L-asparagine (MNXM1107821; chebi:58048), C4H8N2O3, charge 0, SMILES NC(=O)C[C@H]([NH3+])C(=O)[O-]
- L-proline (MNXM114; chebi:60039), C5H9NO2, charge 0, SMILES O=C([O-])[C@@H]1CCC[NH2+]1
- Na(+) (MNXM27; chebi:29101), Na, charge 1, SMILES [Na+]

The same reaction in each source database:
- BiGG r1847 (Y+LAT2 Utilized transport): L-Asparagine [cytosol] + Sodium [cytosol] + L-Proline [extracellular] = L-Proline [cytosol] + L-Asparagine [extracellular] + Sodium [extracellular]
- VMH r1847: Sodium [extracellular] + L-asparagine [extracellular] + L-proline [cytosol] => Sodium [cytosol] + L-asparagine [cytosol] + L-proline [extracellular]
